Diterpenoid biosynthesis (pathway)

ModelSEED model template for fungi. Each reaction is followed by the functional roles that bring it into a model.

Geranylgeranyl diphosphate <=> PPi + Casbene (rxn01488; conditional)
Geranylgeranyl diphosphate <=> Copalyl diphosphate (rxn01490; conditional)
Copalyl diphosphate <=> PPi + ent-Kaurene (rxn03452; conditional)
NADPH + O2 + H+ + ent-Kaurene <=> H2O + NADP + Kaurenol (rxn04165; conditional)
NADPH + O2 + H+ + Kaurenol <=> 2 H2O + NADP + Kaurenal (rxn04166; conditional)
NADPH + O2 + Kaurenal <=> H2O + NADP + Kaurenic acid (rxn04167; conditional)
NADPH + O2 + H+ + Kaurenic acid <=> H2O + NADP + (-)-Kaur-16-en-7beta-ol-19-oic acid (rxn04168; conditional)
NADPH + O2 + H+ + (-)-Kaur-16-en-7beta-ol-19-oic acid <=> 2 H2O + NADP + Gibberellin A12 aldehyde (rxn04169; conditional)
NADPH + O2 + Gibberellin A12 aldehyde <=> H2O + NADP + Gibberellin A12 (rxn04171; conditional)
O2 + 2-Oxoglutarate + Gibberellin A12 <=> CO2 + Succinate + Gibberellin A15 open lactone (rxn04195; conditional)
O2 + 2-Oxoglutarate + Gibberellin A15 open lactone <=> H2O + CO2 + Succinate + Gibberellin A24 (rxn04196; conditional)
O2 + 2-Oxoglutarate + Gibberellin A24 <=> CO2 + Succinate + Gibberellin A36 (rxn04208; gapfilling)
O2 + 2-Oxoglutarate + Gibberellin 20 <=> CO2 + Succinate + Gibberellin 1 (rxn02158; conditional)
O2 + 2-Oxoglutarate + Gibberellin 1 <=> CO2 + Succinate + Gibberellin A8 (rxn02157; conditional)
O2 + 2-Oxoglutarate + Gibberellin 20 <=> CO2 + Succinate + Gibberellin A29 (rxn02699; conditional)
O2 + 2-Oxoglutarate + Gibberellin A53 <=> CO2 + Succinate + Gibberellin A44 diacid (rxn03453; conditional)
O2 + 2-Oxoglutarate + Gibberellin A44 diacid <=> H2O + CO2 + Succinate + Gibberellin 19 (rxn02697; conditional)
Geranylgeranyl diphosphate <=> PPi + Taxa-4,11-diene (rxn04179; conditional)
Acetyl-CoA + Taxa-4(20),11(12)-dien-5alpha-ol <=> CoA + Taxa-4(20),11(12)-dien-5alpha-yl acetate (rxn04180; conditional)
NADPH + O2 + H+ + Taxa-4(20),11(12)-dien-5alpha-yl acetate <=> H2O + NADP + 5alpha-Acetoxytaxa-4(20),11(12)-dien-10beta-ol (rxn04182; conditional)
NADPH + O2 + H+ + Taxa-4(20),11(12)-dien-5alpha-ol <=> H2O + NADP + Taxa-4(20),11(12)-dien-5alpha,13alpha-diol (rxn04181; conditional)
Benzoyl-CoA + 10-Deacetyl-2-debenzoylbaccatin III <=> CoA + 10-Deacetylbaccatin III (rxn04183; conditional)
Acetyl-CoA + 10-Deacetylbaccatin III <=> CoA + Baccatin III (rxn04184; conditional)
Baccatin III + beta-Phenylalanoyl-CoA <=> CoA + 3'-N-Debenzoyl-2'-deoxytaxol (rxn12021; conditional)
Geranylgeranyl diphosphate <=> syn-Copalyl diphosphate (rxn04185; conditional)
O2 + 2-Oxoglutarate + Gibberellin A9 <=> CO2 + Succinate + Gibberellin A4 (rxn04209; conditional)
O2 + 2-Oxoglutarate + Gibberellin A4 <=> CO2 + Succinate + Gibberellin A34 (rxn04211; conditional)
O2 + 2-Oxoglutarate + Gibberellin A9 <=> CO2 + Succinate + Gibberellin A51 (rxn04210; conditional)
Gibberellin 20 <=> 2 H+ + Gibberellin A5 (rxn04219; conditional)
Benzoyl-CoA + 3'-N-Debenzoyltaxol <=> CoA + H+ + Paclitaxel (rxn12020; conditional)
H2O + Geranylgeranyl diphosphate <=> PPi + Geranylgeraniol (rxn14009; conditional)
NAD + 3beta-Hydroxy-9beta-pimara-7,15-diene-19,6beta-olide <=> NADH + H+ + Momilactone A (rxn14153; conditional)
  requires: momilactone-A synthase (EC 1.1.1.295)
NADP + 3beta-Hydroxy-9beta-pimara-7,15-diene-19,6beta-olide <=> NADPH + H+ + Momilactone A (rxn14239; conditional)
  requires: momilactone-A synthase (EC 1.1.1.295)
NADPH + O2 + H+ + (-)-Kaur-16-en-7beta-ol-19-oic acid <=> H2O + NADP + 6beta,7beta-Dihydroxykaurenoic acid (rxn04170; conditional)
Copalyl diphosphate <=> PPi + (+)-Sandaracopimaradiene (rxn04174; conditional)
Copalyl diphosphate <=> PPi + Abietadiene (rxn04175; conditional)
Copalyl diphosphate <=> PPi + Levopimaradiene (rxn04176; conditional)
Copalyl diphosphate <=> PPi + Neoabietadiene (rxn04177; conditional)
Copalyl diphosphate <=> PPi + Palustradiene (rxn04178; conditional)